L-isoleucine biosynthesis in Prochlorococcus marinus (strain AS9601)

Class: Amino-acid biosynthesis

Sub-pathway: L-isoleucine from 2-oxobutanoate
Step 2 of 4: Ketol-acid reductoisomerase (NADP(+)), gene ilvC (A9601_15141), UniProt A2BSN6, EC 1.1.1.86
  (2R)-2,3-dihydroxy-3-methylbutanoate + NADP(+) = (2S)-2-acetolactate + NADPH + H(+) [RHEA:22068]
  (2R,3R)-2,3-dihydroxy-3-methylpentanoate + NADP(+) = (S)-2-ethyl-2-hydroxy-3-oxobutanoate + NADPH + H(+) [RHEA:13493]
  Cofactors: Mg(2+)
  Evidence for the pathway: by sequence model
Step 3 of 4: Dihydroxy-acid dehydratase, gene ilvD (A9601_08361), UniProt A2BQQ9, EC 4.2.1.9
  (2R)-2,3-dihydroxy-3-methylbutanoate => 3-methyl-2-oxobutanoate + H2O [RHEA:24809]
  (2R,3R)-2,3-dihydroxy-3-methylpentanoate => (S)-3-methyl-2-oxopentanoate + H2O [RHEA:27694]
  Cofactors: [2Fe-2S] cluster, Mg(2+)
  Function: Functions in the biosynthesis of branched-chain amino acids. Catalyzes the dehydration of (2R,3R)-2,3-dihydroxy-3-methylpentanoate (2,3-dihydroxy-3-methylvalerate) into 2-oxo-3-methylpentanoate (2-oxo-3-methylvalerate) and of (2R)-2,3-dihydroxy-3-methylbutanoate (2,3-dihydroxyisovalerate) into 2-oxo-3-methylbutanoate (2-oxoisovalerate), the penultimate precursor to L-isoleucine and L-valine, respectively.
  Evidence for the pathway: by sequence model
